POP2 (SGD:S000005335)
Organism: Saccharomyces cerevisiae S288C
Type: Gene Ontology causal activity model

Annotated activities:
- POP2 has 3'-5'-RNA exonuclease activity [PMID 11410650]
- POP2 acts in nuclear-transcribed mRNA poly(A) tail shortening [PMID 11889048]
- POP2 acts in transcription elongation by RNA polymerase II [PMID 11404327]
- POP2 acts in positive regulation of transcription elongation by RNA polymerase II [PMID 21406554]
Other statements:
- POP2 (located in P-body) [PMID 18611963]
- POP2 (located in cytoplasm) [PMID 11889048]
- POP2 (located in mating projection tip) [PMID 19053807]
- POP2 (part of CCR4-NOT core complex) [PMID 10490603]
- nuclear-transcribed mRNA poly(A) tail shortening